Putrescine degradation in Escherichia coli O139:H28 (strain E24377A / ETEC)

Class: Amine and polyamine degradation

Sub-pathway: 4-aminobutanal from putrescine (transaminase route)
Step 1 of 1: Putrescine aminotransferase, gene patA (EcE24377A_3540), UniProt A7ZRV6, EC 2.6.1.82, 2.6.1.29
  an alkane-alpha,omega-diamine + 2-oxoglutarate => an omega-aminoaldehyde + L-glutamate [RHEA:18217]
  putrescine + 2-oxoglutarate => 1-pyrroline + L-glutamate + H2O [RHEA:12268]
  cadaverine + 2-oxoglutarate => 5-aminopentanal + L-glutamate [RHEA:61624]
  Cofactors: pyridoxal 5'-phosphate
  Function: Catalyzes the aminotransferase reaction from putrescine to 2-oxoglutarate, leading to glutamate and 4-aminobutanal, which spontaneously cyclizes to form 1-pyrroline. This is the first step in one of two pathways for putrescine degradation, where putrescine is converted into 4-aminobutanoate (gamma-aminobutyrate or GABA) via 4-aminobutanal. Also functions as a cadaverine transaminase in a a L-lysine degradation pathway to succinate that proceeds via cadaverine, glutarate and L-2-hydroxyglutarate.
  Evidence for the pathway: by sequence model

Sub-pathway: 4-aminobutanoate from 4-aminobutanal
Step 1 of 1: Gamma-aminobutyraldehyde dehydrogenase, gene patD (EcE24377A_1624), UniProt A7ZLN7, EC 1.2.1.19, 1.2.1.-
  4-aminobutanal + NAD(+) + H2O => 4-aminobutanoate + NADH + 2 H(+) [RHEA:19105]
  5-aminopentanal + NAD(+) + H2O => 5-aminopentanoate + NADH + 2 H(+) [RHEA:61632]
  Evidence for the pathway: by sequence model
